Relations of Homo sapiens CYMP in Comparative Toxicogenomics Database, through Pathway Commons

CYMP is affected by Arsenic [PMID 25304211]; aflatoxin B1 [PMID 27153756]; malathion [PMID 37047231]; sodium arsenite [PMID 29301061].